CBSS-87626.3.peg.3639

Functional roles, each with the reactions it catalyses.

2-octaprenyl-3-methyl-6-methoxy-1,4-benzoquinol hydroxylase (EC 1.14.13.-)
  NADPH + O2 + H+ + 2-Octaprenyl-3-methyl-6-methoxy-1,4-benzoquinone => H2O + NADP + 2-Octaprenyl-3-methyl-5-hydroxy-6-methoxy-1,4-benzoquinone (rxn04139)
Aminomethyltransferase (glycine cleavage system T protein) (EC 2.1.2.10)
  Tetrahydrofolate + S-Aminomethyldihydrolipoylprotein <=> NH3 + 5-10-Methylenetetrahydrofolate + Dihydrolipolprotein (rxn06600)
2-octaprenyl-6-methoxyphenol hydroxylase (EC 1.14.13.-)
  O2 + 2-Octaprenyl-6-methoxyphenol => H2O + 2-Octaprenyl-6-methoxy-1,4-benzoquinone (rxn12224)

Class: Clustering-based subsystems